Slc10a7: innate immunity interactions
Curated in InnateDB. Organism: Mus musculus.

Slc10a7 interacts with Irf8 (physical association; Slc10a7 dna). chromatin immunoprecipitation array, macrophage, ascites, PMID 21731497